MNXR201737: reaction in the MetaNetX namespace

Reaction: citrate [side 1] + D-threo-isocitrate [side 2] = citrate [side 2] + D-threo-isocitrate [side 1]
Mass and charge balanced. Transport between compartments.

The same reaction in each source database:
- Rhea 72471: D-threo-isocitrate(in) + citrate(out) = D-threo-isocitrate(out) + citrate(in)
